Possible Homo sapiens genes, matched automatically to the figure's text: MTOR, ITPR2, SMAD4, MAPK8, TSC2, CAB39, PTEN, ROCK1, SMAD2, PFKP, KLF6, STAT3, MAP3K1, MAPK9, PTK2, MCL1, TGFBR2, VLDLR, ALDOC, CREBBP, PDCD4, AKAP12, PSEN1, IL10RB, DKK3, ALDOA, PPP3R1, CDKN1B, CDKN1A, XIAP, NOTCH2, CTCF, TFDP1, BMP2, MIR1290, CCND2, MAPK1, PTPN11, CUL5, MMP2, CCND1, CDK1, CDK4, RBL1, G3BP1, DKC1, EGF, AURKA, CDC7, SLC20A1, E2F3, E2F1, PHLDA3, NINJ1, MIR1246, CDK14, CDK15, NOLC1, ANKRD45, MAPK14, SLC2A1, CDC6, PERP, TP53INP2, GK5, CDK6, MXD1, SKP1, NCOR2, MIR3197, CDK5R1, TGFA, MDM2, NRARP, COL1A2, OSMR, PITPNC1, BMPR2, IL1R1, SP1, COL27A1, COL12A1, PVR, NOG, SMAD6, SMURF2, HDAC1, CDKN3, GAS1, MYLK, PLOD2, SMAD5, COL4A2, SMURF1, LMNB2, SATB1, COL4A1

Caption: MiRNA/mRNA interaction networks of the 10 most deregulated miRNAs in 3D cell cultures. The graph shows the interaction network of the 10 most downregulated miRNAs in 3D organotypic cultures (upper panel) and the 10 most upregulated miRNAs (bottom panel) with their target mRNAs involved in hypoxia, Wnt/β-catenin, cell cycle, apoptosis, TGFβ, JAK/STAT3, NOTCH, P53, PI3K/AKT/mTOR, and epithelial–mesenchymal transition signaling pathways using Cytoscape software. The blue rectangle indicates the nodes represented by miRNAs, and the different colored ovals corresponding to each signaling pathway indicate the target mRNAs of the corresponding miRNAs.
Paper: Three-Dimensional Organotypic Cultures Reshape the microRNAs Transcriptional Program in Breast Cancer Cells. Yarely M. Salinas-Vera, et al. Cancers (Basel). 2022 May;14(10):2490. PMC9139376, F6
Pathway figure: Three-Dimensional Organotypic Cultures Reshape the microRNAs Transcriptional Program in Breast Cancer Cells
